# sult1st2, sulfotransferase family 1, cytosolic sulfotransferase 2 (Danio rerio)

Lipid-related gene in the LIPID MAPS Proteome Database (LMP012242). Gene ID 791732. UniProt Q7ZUS4.

Biophysicochemical Properties: pH dependence: Optimum pH is 4.75 and 10.5. These two pH optima may correspond to two distinct conformational states of the enzyme.; Temperature dependence: Active from 20 to 43 degrees Celsius.;
Enzyme Regulation: Inhibited by Co(2+), Zn(2+), Cd(2+) and Pb(2+) ions. Inactivated by Hg(2+) and Cu(2+) ions.
Function: Sulfotransferase that utilizes 3'-phospho-5'-adenylyl sulfate (PAPS) as sulfonate donor to catalyze the sulfate conjugation of a variety of xenobiotic and endogenous compounds, including 2-naphthol, hydroxychlorobiphenyls, T3 (triiodo-L- thyronine), T4 (thyroxine), estrone and DOPA.
Similarity: Belongs to the sulfotransferase 1 family.
Subcellular Location: Cytoplasm.
Tissue Specificity: Expressed in liver.
GO function: estrone sulfotransferase activity (IDA); sulfotransferase activity (IDA)
GO process: catecholamine metabolic process (IEA); estrogen metabolic process (IDA); xenobiotic metabolic process (IDA)
GO component: cytoplasm (NAS)
Domains: P-loop containing nucleoside triphosphate hydrolase; Sulfotransferase domain